# HIDE1
Organism: Homo sapiens
Identifier: A8MVS5
Protein name: Protein HIDE1

Regulation collected from pathway and interaction resources:
EFNB2 (Ephrin-B2) acts on HIDE1 [Cellinker; PMID 32589946]
EFNB3 (Ephrin-B3) acts on HIDE1 [Cellinker; PMID 32589946]

Intercellular roles and location: adhesion, cell adhesion, cell surface, plasma membrane, plasma membrane transmembrane, transmembrane